Curated chemical-gene interactions, Comparative Toxicogenomics Database
Organism: Drosophila melanogaster

The compound binds to protein:
- Shaw (PMID 16887933)

Interactions in context:
- [the compound binds to SHAW protein] inhibits the reaction [SHAW protein results in increased transport of Potassium] (PMID 14503874)
- the compound inhibits the reaction [SHAW protein results in increased transport of Potassium] (PMID 10671530, 12958027)
- the compound promotes the reaction [SHAW protein mutant form results in increased transport of Potassium] (PMID 12958027)

Compound: 1-Butanol (MeSH D020001)
